AMP biosynthesis via salvage pathway in Chlamydia abortus (strain DSM 27085 / S26/3) (Chlamydophila abortus)

Class: Purine metabolism

Sub-pathway: AMP from ADP
Step 1 of 1: Adenylate kinase, gene adk (CAB521), UniProt Q5L5W0, EC 2.7.4.3
  AMP + ATP = 2 ADP [RHEA:12973]
  Location: Cytoplasm
  Function: Catalyzes the reversible transfer of the terminal phosphate group between ATP and AMP. Plays an important role in cellular energy homeostasis and in adenine nucleotide metabolism.
  Evidence for the pathway: by sequence model
